Complex: DRD2-SSTR5 complex
Species: Homo sapiens
Database: CORUM
Description: Somatostatin receptors and dopamine receptors are colocalized in neuronal subgroups, and somatostatin is involved in modulating dopamine-mediated control of motor activity. Both receptors signal through inhibition of adenylyl cyclase via Gi proteins. Dopamine receptor D2R and somatostatin receptor SSTR5 interact physically through hetero-oligomerization to create a novel receptor with enhanced functional activity. The study shows that heterooligomerization of SSTR5 and D2R is induced by ligand binding, that ligand binding to either receptor can trigger hetero-oligomer formation, and that there are no preformed hetero-oligomers in the absence of ligand (PMID: 10753124).
Functions: plasma membrane; G protein-coupled receptor signaling pathway; negative regulation of adenylate cyclase activity; G protein-coupled dopamine receptor signaling pathway; somatostatin signaling pathway
Drugs: The D2R-SSTR5 oligomer is pharmacologically distinct from its receptor homodimers, as it is characterized by a much greater affinity for binding both dopamine and SST agonists, and is associated with enhanced G protein and effector coupling to adenylyl cyclase. Hetero-oligomerization led to synergy such that the binding affinity for the second radioligand and signaling were increased as a result of receptor occupancy by the first ligand. Given the endogenous coexpression of D2R and SSTR5 in striatal and cortical neurons, hetero-oligomerization of the two receptors may be one explanation for the reported enhancement of dopaminergic and somatostatinergic transmission induced by in vivo administration of SST or dopamine agonists (PMID: 10753124).
Cell line: CHO-K1 cells
Purification: fluorescent resonance energy transfer
Reference: PMID 10753124

Subunits (2):
- DRD2 (dopamine receptor D2): D(2) dopamine receptor
- SSTR5 (somatostatin receptor 5): Somatostatin receptor type 5
